MNXR185754: reaction in the MetaNetX namespace

Reaction: pikromycin + 2 H(+) + 2 Reduced-ferredoxins + O2 = novapikromycin + 2 Oxidized-ferredoxins + H2O
Mass and charge balanced.
Compounds:
- pikromycin (MNXM1364020; chebi:76800), C28H48NO8, charge 1, SMILES CC[C@H]1OC(=O)[C@H](C)C(=O)[C@H](C)[C@@H](O[C@@H]2O[C@H](C)C[C@H]([NH+](C)C)[C@H]2O)[C@@H](C)C[C@@H](C)C(=O)/C=C/[C@]1(C)O
- H(+) (MNXM1; mnx:PROTON), H, charge 1, SMILES [H+]
- Reduced-ferredoxins (MNXM681091; seedM:cpd28082), Fe2S2*8, charge 5, SMILES [*][*][Fe+2]1([*][*])S[Fe+3]([*][*])([*][*])S1
- O2 (MNXM735438; chebi:15379), O2, charge 0, SMILES O=O
- novapikromycin (MNXM146300; chebi:77351), C28H48NO9, charge 1, SMILES C[C@H]1C(=O)O[C@H]([C@@H](C)O)[C@@](C)(O)/C=C/C(=O)[C@H](C)C[C@H](C)[C@H](O[C@@H]2O[C@H](C)C[C@H]([NH+](C)C)[C@H]2O)[C@@H](C)C1=O
- Oxidized-ferredoxins (MNXM588581; seedM:cpd27757), Fe2S2*8, charge 6, SMILES [*][*][Fe+3]1([*][*])S[Fe+3]([*][*])([*][*])S1
- H2O (WATER; mnx:WATER), H2O, charge 0, SMILES [H]O[H]

The same reaction in each source database:
- ModelSEED rxn44486: O2 + 2 H+ + Pikromycin + 2 Reduced-ferredoxins = H2O + 2 Oxidized-ferredoxins + Novapikromyin
